Organism: Staphylococcus aureus (strain JH1)

Sub-pathway: protein N(6)-(lipoyl)lysine from octanoyl-[acyl-carrier-protein]
Member: Lipoyl synthase, gene lipA (SaurJH1_0942), UniProt A6U030, EC 2.8.1.8
  [[Fe-S] cluster scaffold protein carrying a second [4Fe-4S](2+) cluster] + N(6)-octanoyl-L-lysyl-[protein] + 2 oxidized [2Fe-2S]-[ferredoxin] + 2 S-adenosyl-L-methionine + 4 H(+) = [[Fe-S] cluster scaffold protein] + N(6)-[(R)-dihydrolipoyl]-L-lysyl-[protein] + 4 Fe(3+) + 2 hydrogen sulfide + 2 5'-deoxyadenosine + 2 L-methionine + 2 reduced [2Fe-2S]-[ferredoxin] [RHEA:16585]
  Cofactors: [4Fe-4S] cluster
  Location: Cytoplasm
  Function: Catalyzes the radical-mediated insertion of two sulfur atoms into the C-6 and C-8 positions of the octanoyl moiety bound to the lipoyl domains of lipoate-dependent enzymes, thereby converting the octanoylated domains into lipoylated derivatives.
  Evidence for the pathway: by sequence model

Pathway: protein lipoylation via endogenous pathway (protein modification) in Staphylococcus aureus (strain JH1).
